A KEGG ortholog group

Diseases
- Congenital diarrhea (H01174)

Functional classification
- KEGG Orthology (KO) > Brite Hierarchies > Protein families: genetic information processing > Ribosome biogenesis
- Ribosome biogenesis > Eukaryotic type > Pre-60S particles > Other pre-60S particles

The ortholog described above: ribosome assembly protein RRB1
KEGG ortholog K14848
Symbol: RRB1, GRWD1

Genes in model organisms
- Homo sapiens (human): GRWD1
- Mus musculus (house mouse): Grwd1
- Drosophila melanogaster (fruit fly): l(2)09851
- Caenorhabditis elegans (nematode): grwd-1
- Saccharomyces cerevisiae (budding yeast): RRB1
- Arabidopsis thaliana (thale cress): AT2G19540
- Rattus norvegicus (rat): Grwd1
- Danio rerio (zebrafish): grwd1
- Schizosaccharomyces pombe (fission yeast): rrb1
- Oryza sativa japonica (Japanese rice): 4349700, 4351421

Cross-references
- COG: COG2319

References
- Iouk TL et al. Rrb1p, a yeast nuclear WD-repeat protein involved in the regulation of ribosome biosynthesis. Mol Cell Biol 21:1260-71 (2001) doi:10.1128/MCB.21.4.1260-1271.2001
